MNXR176089: [heparan sulfate]-uronosyl-2-O-sulfotransferase

Reaction: adenosine 3',5'-bisphosphate (MNXM1103458) + H(+) (MNXM1) + Heparan-sulfate-GlcA2S (MNXM741646) = 3'-phosphoadenylyl sulfate (MNXM1104555) + Heparan-sulfate-D-glucuronate (MNXM741637)
Mass and charge balanced.
Compounds:
- adenosine 3',5'-bisphosphate (MNXM1103458; chebi:58343), C10H11N5O10P2, charge -4, SMILES NC1=NC=NC2=C1N=CN2[C@@H]1O[C@H](COP(=O)([O-])[O-])[C@@H](OP(=O)([O-])[O-])[C@H]1O
- H(+) (MNXM1; mnx:PROTON), H, charge 1, SMILES [H+]
- Heparan-sulfate-GlcA2S (MNXM741646; seedM:cpd27241), C12H16NO17S2*2, charge -3, SMILES [*]O[C@@H]1O[C@H](C(=O)[O-])[C@@H](O[C@H]2O[C@H](CO)[C@@H](O[*])[C@H](O)[C@H]2NS(=O)(=O)[O-])[C@H](O)[C@H]1OS(=O)(=O)[O-]
- 3'-phosphoadenylyl sulfate (MNXM1104555; chebi:58339), C10H11N5O13P2S, charge -4, SMILES NC1=NC=NC2=C1N=CN2[C@@H]1O[C@H](COP(=O)([O-])OS(=O)(=O)[O-])[C@@H](OP(=O)([O-])[O-])[C@H]1O
- Heparan-sulfate-D-glucuronate (MNXM741637; seedM:cpd27240), C12H17NO14S*2, charge -2, SMILES [*]O[C@@H]1O[C@H](C(=O)[O-])[C@@H](O[C@H]2O[C@H](CO)[C@@H](O[*])[C@H](O)[C@H]2NS(=O)(=O)[O-])[C@H](O)[C@H]1O
EC numbers: 2.8.2.-

The same reaction in each source database:
- ModelSEED rxn21945 ([heparan sulfate]-uronosyl-2-O-sulfotransferase; RXN-11559.c): 3-phosphoadenylylsulfate + Heparan-sulfate-D-glucuronate = Adenosine 3-5-bisphosphate + H+ + Heparan-sulfate-GlcA2S
- ModelSEED rxn21946 ([heparan sulfate]-uronosyl-2-O-sulfotransferase; RXN-11559.g): 3-phosphoadenylylsulfate + Heparan-sulfate-D-glucuronate = Adenosine 3-5-bisphosphate + H+ + Heparan-sulfate-GlcA2S
